PDE7B (Homo sapiens): relations recorded in Recon X
The pairs below are inferred automatically from reactions and complexes. Any citations are for those, not for the pair itself.

PDE7B catalyses a step that follows the step catalysed by ADCY1 [PMID 1427768, 1677768, 2001286, 2114169, 3104109, 6328915 and 60 more]; ADCY10 [PMID 1427768, 1677768, 2001286, 2114169, 3104109, 6328915 and 60 more]; ADCY3 [PMID 1427768, 1677768, 2001286, 2114169, 3104109, 6328915 and 61 more]; ADCY4 [PMID 1427768, 1677768, 2001286, 2114169, 3104109, 6328915 and 60 more]; ADCY5 [PMID 1427768, 1677768, 2001286, 2114169, 3104109, 6328915 and 60 more]; ADCY6 [PMID 1427768, 1677768, 2001286, 2114169, 3104109, 6328915 and 60 more]; ADCY7 [PMID 1427768, 1677768, 2001286, 2114169, 3104109, 6328915 and 60 more]; ADCY9 [PMID 1427768, 1677768, 2001286, 2114169, 3104109, 6328915 and 60 more].
PDE7B catalyses a step that precedes the step catalysed by AACS [PMID 8884271, 9210593, 9419816, 10725373, 10872825, 10906126 and 14 more]; ACSL1 [PMID 8884271, 9210593, 9419816, 10725373, 10872825, 10906126 and 14 more]; ACSL3 [PMID 8884271, 9210593, 9419816, 10725373, 10872825, 10906126 and 14 more]; ACSL4 [PMID 8884271, 9210593, 9419816, 10725373, 10872825, 10906126 and 14 more]; AK1 [PMID 8884271, 9210593, 9419816, 10725373, 10872825, 10906126 and 13 more]; AK5 [PMID 8884271, 9210593, 9419816, 9434148, 10725373, 10872825 and 14 more]; AK7 [PMID 8884271, 9210593, 9419816, 10725373, 10872825, 10906126 and 13 more]; ALDH1A3 [PMID 8884271, 9210593, 9419816, 10725373, 10872825, 10906126 and 15 more]; ALDH3A1 [PMID 8884271, 9210593, 9419816, 10725373, 10872825, 10906126 and 15 more]; ALDH3B1 [PMID 8884271, 9210593, 9419816, 10725373, 10872825, 10906126 and 15 more]; ALDH3B2 [PMID 8884271, 9210593, 9419816, 10725373, 10872825, 10906126 and 15 more]; AMPD1 [PMID 1400401, 1429593, 2345176, 8562305, 8884271, 9102399 and 26 more]; AMPD2 [PMID 1400401, 1429593, 2345176, 8562305, 8884271, 9102399 and 26 more]; AMPD3 [PMID 1400401, 1429593, 2345176, 8562305, 8884271, 9102399 and 26 more]; BAAT [PMID 8884271, 9210593, 9419816, 10725373, 10872825, 10906126 and 14 more]; FASN [PMID 8884271, 9210593, 9419816, 9759482, 10725373, 10872825 and 16 more]; GPD2 [PMID 1924964, 2009071, 2884217, 7341659, 8884271, 9210593 and 18 more]; LEFTY1 [PMID 438652, 6173037, 8884271, 9210593, 9419816, 10725373 and 18 more]; NT5C2 [PMID 8884271, 9210593, 9419816, 10725373, 10872825, 10906126 and 14 more]; OXSM [PMID 8884271, 9210593, 9419816, 9759482, 10725373, 10872825 and 16 more]; PRPS1 [PMID 8884271, 9210593, 9419816, 10725373, 10872825, 10906126 and 13 more]; PRPS2 [PMID 8884271, 9210593, 9419816, 10725373, 10872825, 10906126 and 13 more]; PYCR1 [PMID 438652, 6173037, 8884271, 9210593, 9419816, 10725373 and 18 more]; PYCR2 [PMID 438652, 6173037, 8884271, 9210593, 9419816, 10725373 and 18 more]; PYCR3 [PMID 438652, 6173037, 8884271, 9210593, 9419816, 10725373 and 18 more].
PDE7B catalyses a step that precedes the step catalysed by SLC27A2 [PMID 8884271, 9210593, 9419816, 10725373, 10872825, 10906126 and 13 more].
PDE7B controls consumption of 3',5'-cyclic AMP(1-) [PMID 8562305, 8884271, 9102399, 9210593, 9371714, 9419816 and 22 more].
PDE7B controls production of adenosine 5'-monophosphate [PMID 8884271, 9210593, 9419816, 10725373, 10872825, 10906126 and 13 more].